Anticancer potential of cryptotanshinone on breast cancer treatment; A narrative review
Anticancer potential of cryptotanshinone on breast cancer treatment; A narrative review. Davood Dalil, et al. Front Pharmacol. 2022;13:979634. PMC9523165, F1

In the PI3K/AKT/mTOR pathway, IGF-1 activates IGF-1R, and some cytokines activate GPER in the cell membrane. IGF-1R and GPER activate PI3K. The activated PI3K has a catalytic effect on the phosphorylation of PIP2 to produce PIP3. PIP3 drives AKT. The activated AKT phosphorylates target proteins in the cytoplasmic fluid and cell nucleus. Finally, phosphorylation of AKT target proteins regulates cell survival and replication. On the other hand, PTEN (a PIP3 phosphatase) changes PIP3 to PIP2, suppressing the PI3K/AKT/mTOR pathway. The ERα is another receptor, activating PI3K through stimulating IRS1. CPT exerts its inhibitory effect on the PI3K/AKT/mTOR pathway by inhibiting ERα (). IGF-1, insulin-like growth factor 1; IGF-1R, insulin-like growth factor receptor 1; GPER, G protein-coupled receptor; IRS1, Insulin receptor substrate 1; PI3K, Phosphatidylinositol 3-Kinase; PIP2, Phosphatidylinositol (4,5)-bisphosphate; PIP3, phosphatidylinositol (3,4,5)-trisphosphate; PTEN, phosphatase and tensin homolog; AKT, serine/threonine protein kinase; mTORC, mammalian Target of Rapamycin complex; FOXO1, Forkhead box other 1; ERE, estrogen-responsive element.

Candidate Homo sapiens genes, from OCR of the figure and alias matching: IGF1, IGF1R, IRS1, FOXO1, PTEN
